Organism: Nostoc sp. (strain PCC 7120 / SAG 25.82 / UTEX 2576)

Member: D-fructose 1,6-bisphosphatase class 2/sedoheptulose 1,7-bisphosphatase, gene alr1041, UniProt Q8YY12, EC 3.1.3.11, 3.1.3.37
  beta-D-fructose 1,6-bisphosphate + H2O = beta-D-fructose 6-phosphate + phosphate [RHEA:11064]
  D-sedoheptulose 1,7-bisphosphate + H2O = D-sedoheptulose 7-phosphate + phosphate [RHEA:17461]
  Cofactors: Mn(2+)
  Function: Catalyzes the hydrolysis of fructose 1,6-bisphosphate (Fru 1,6-P2) and sedoheptulose 1,7-bisphosphate (Sed 1,7-P2) to fructose 6-phosphate and sedoheptulose 7-phosphate, respectively.
Member: Fructose-1,6-bisphosphatase class 1, gene fbp (all4021), UniProt P48991, EC 3.1.3.11
  beta-D-fructose 1,6-bisphosphate + H2O = beta-D-fructose 6-phosphate + phosphate [RHEA:11064]
  Cofactors: Mg(2+)
  Location: Cytoplasm
  Evidence for the pathway: by sequence model
Member: Glyceraldehyde-3-phosphate dehydrogenase 2, gene gap2 (all5062), UniProt P58554, EC 1.2.1.59
  D-glyceraldehyde 3-phosphate + phosphate + NADP(+) = (2R)-3-phospho-glyceroyl phosphate + NADPH + H(+) [RHEA:10296]
  D-glyceraldehyde 3-phosphate + phosphate + NAD(+) = (2R)-3-phospho-glyceroyl phosphate + NADH + H(+) [RHEA:10300]
  Location: Cytoplasm
  Evidence for the pathway: curator inference (PMID:11327708)

Pathway: Calvin cycle (carbohydrate biosynthesis) in Nostoc sp. (strain PCC 7120 / SAG 25.82 / UTEX 2576).
